# CFAP410-NEK1-SPATA7 complex

Organism: Homo sapiens
Source: CORUM
Cell line: HEK293 cells
Purification: fluorescence microscopy; tandem affinity purification
Reference: PMID 26167768

Immunofluorescence studies showed that CFAP410 (C21orf2) co-localizes with NEK1 and SPATA7 at the basal body in hTERT-RPE1 cells.

Subunits (3):
- NEK1 (NIMA related kinase 1): Serine/threonine-protein kinase Nek1
- SPATA7 (spermatogenesis associated 7): Spermatogenesis-associated protein 7
- CFAP410 (cilia and flagella associated protein 410): Cilia- and flagella-associated protein 410

Synonyms: C21ORF2-NEK1-SPATA7 complex
Functions: ciliary basal body; cilium assembly
